# PAR-3-PAR-6B-PRKCI complex

Organism: Homo sapiens
Source: CORUM
Cell line: epithelium
Purification: anti tag coimmunoprecipitation
Reference: PMID 12725730

Mammalian Lgl-2 competes with PAR-3 for its incorporation to the PAR-6B/aPKC lambda complex in cDNA-transfected 293T cells and support the presence of two independent protein complexes containing PAR-6B/aPKC lambda.

Subunits (3):
- PARD3 (par-3 family cell polarity regulator): Partitioning defective 3 homolog
- PARD6B (par-6 family cell polarity regulator beta): Partitioning defective 6 homolog beta
- PRKCI (protein kinase C iota): Protein kinase C iota type

Functions: cell-cell junction assembly; axis specification; cell junction; anisotropic cell growth
